EC 1.1.5.2: glucose 1-dehydrogenase (PQQ, quinone) (BRENDA) (part 3 of 8)

Cofactors:
- ruthenium(III) bispyridine compounds and ruthenium(III) 4-methyl-bispyridine compounds can act as artificial electron transfer mediator system; Erwinia sp. [Ivanova 2003]
- pyrroloquinoline quinone; Escherichia coli, Acinetobacter calcoaceticus, Erwinia sp., Pyrobaculum aerophilum, Gluconobacter oxydans, Gluconacetobacter diazotrophicus, Acinetobacter sp. SK2 [Yoshida 2003, Tanaka 2005, Hamamatsu 2006, Mustafa 2008a, Mustafa 2008b, Laurinavicius 2008, Sakuraba 2010, Meyer 2013, Duine 2016, Sara-Paez 2015, Bharwad 2020, Lisdat 2020]
- pyrroloquinoline quinone (PQQ); Escherichia coli, Acinetobacter calcoaceticus, Streptomyces coelicolor [Sanchez-Weatherby 2006, Southall 2006]
- pyrroloquinoline quinone (PQQ, essential cofactor for enzyme activity, essential role of pqqABCDEF in PQQ biosynthesis, overview); Pantoea ananatis [Andreeva 2011]
- pyrroloquinoline quinone (Sinorhizobium meliloti is unable to synthesize pyrroloquinoline quinone, synthesis of the holoenzyme in alfalfa nodules); Sinorhizobium meliloti [Bernardelli 2001]
- pyrroloquinoline quinone (apo-GDH can be fully reconstituted in the dimeric holoform in the presence of pyrroloquinoline quinone and Ca2+); Acinetobacter calcoaceticus [Durand 2011]
- pyrroloquinoline quinone (coenzyme); Escherichia coli [Mustafa 2008a]
- pyrroloquinoline quinone (cofactor required); Acinetobacter calcoaceticus [Dewanti 1998]
- pyrroloquinoline quinone (contains one pyrroloquinoline quinone per subunit); Acinetobacter calcoaceticus [Ikebukuro 2007b]
- pyrroloquinoline quinone (contains one pyrroloquinoline quinone per subunit, pyrroloquinoline quinone (PQQ) is 2,7,9 tricarboxy-1H-pyrrolo [2,3-f]-quinoline-4,5-dione); Acinetobacter calcoaceticus [Lau 2007]
- pyrroloquinoline quinone (dependent on); Acinetobacter sp. [Ivnitski 2007]
- pyrroloquinoline quinone (during the processing of pyrroloquinoline quinone into the apoenzyme to give active enzyme, its affinity is markedly dependent on the pH, four groups with pK values between pH 7 and pH 8 are involved); Escherichia coli [Cozier 1999]
- pyrroloquinoline quinone (each subunit of the dimer contains one molecule of pyrroloquinoline quinone); Acinetobacter calcoaceticus [Geiger 1986]
- pyrroloquinoline quinone (i.e. 2,7,9,-tricarboxyl-1H-pyrrolo[2,3-f]quinoline-4,5-dione); Escherichia coli [Sashidhar 2010]
- pyrroloquinoline quinone (i.e. 4,5-dihydro-4,5-dioxo-1H-pyrrolo[2,3-f]quinoline-2,7,9-tricarboxylic acid, prosthetic group, not covalently linked to the polypeptide chain or posttranslationally derived from precursor amino acid residues in the active site of the constituent. enzyme. Biosynthesis of the cofactor in Klebsiella pneumoniae is facilitated by six genes, pqqABCDEF. PqqC is one of two metal free oxidases of known structure and catalyzes the last step of PQQ biogenesis which involves a ring closure and an eight-electron oxidation of the substrate 3a-(2-amino-2-carboxyethyl)-4,5-dioxo-4,5,6,7,8,9-hexahydroquinoline-7,9-dicarboxylic acid, overview); Klebsiella pneumoniae [Puehringer 2010]
- pyrroloquinoline quinone (i.e. PQQ); Acinetobacter calcoaceticus [Koh 2003]
- pyrroloquinoline quinone (i.e. PQQ, dependent on); Acinetobacter calcoaceticus, Erwinia sp. [Okuda 2004, Ivanova 2003, Yamada 2003, Lapenaite 2004, Laurinavicius 2003, Igarashi 2004a, Igarashi 2004b]
- pyrroloquinoline quinone (i.e. PQQ, dependent on exogenous PQQ, since Escherichia coli does not synthesize PQQ itself); Escherichia coli [Yamada 2003]
- pyrroloquinoline quinone (i.e. PQQ, dependent on, Escherichia coli needs to be reconstituted with PQQ for activity); Escherichia coli [James 2003]
- pyrroloquinoline quinone (i.e. PQQ, dependent on, functions as a redox mediator by transfer of hydride ions and electrons, redox-related structural changes, overview); Acinetobacter calcoaceticus [Oubrie 2003]
- pyrroloquinoline quinone (i.e. PQQ, or 2,7,9-tricarboxy-1H-pyrrolo [2,3-f]-quinoline-4,5-dione, residues Gln231, Gln246, Ala350, and Leu376 are involved in binding); Acinetobacter calcoaceticus [Reddy 2004]
- pyrroloquinoline quinone (organisms with an active holoenzyme); Acetobacter aceti, Pseudomonas aeruginosa, Acinetobacter calcoaceticus, Gluconobacter oxydans [Matsushita 1986]
- pyrroloquinoline quinone (organisms with an inactive apoenzyme); Escherichia coli, Klebsiella pneumoniae [Matsushita 1986]
- pyrroloquinoline quinone (prosthetic group); Acinetobacter calcoaceticus, Klebsiella aerogenes, Pseudomonas aeruginosa, Escherichia coli, Pseudomonas sp., Gluconobacter oxydans, Klebsiella pneumoniae, Azotobacter vinelandii, Agrobacterium tumefaciens, Rhizobium leguminosarum, Acinetobacter lwoffii, Pseudomonas fluorescens, Sinorhizobium meliloti, Rhizobium tropici, Thermus thermophilus [Duine 1979, Duine 1983, Geiger 1986, Dokter 1986, Hommes 1989, Van Schie 1987, Matsushita 1989a, Matsushita 1989b, Matsushita 1982a, Matsushita 1982b, Ameyama 1981, Bernardelli 2001, Elias 2000, Yamada 1998, Yamada 1993, Sode 1999, Cozier 1999, Heuberger 2000, Iswantini 2000, Olsthoorn 1996, Sode 2002, Yoshida 2002, Kim 2016]
- pyrroloquinoline quinone (quinoprotein, required for QGDH activity); Serratia marcescens [Fender 2012]
- pyrroloquinoline quinone (reconstitution of the apoenzyme to full activity is achieved with a stoichiometric amount of pyrroloquinoline quinone. Mg2+ anchors pyrroloquinoline quinone cofactor to the enzyme protein and activates the bound cofactor); Acinetobacter calcoaceticus [Oubrie 1999b]
- pyrroloquinoline quinone (required for activity); Sorangium cellulosum [Hofer 2011]
- pyrroloquinoline quinone (required for catalysis, one molecule per enzyme subunit); Acinetobacter calcoaceticus [Yu 2012]
- pyrroloquinoline quinone (the apoenzyme is converted to the holoenzyme with exogenous pyrroloquinoline quinone and Mg2+. The holoenzyme gradually returns to the apoenzyme in absence of pyrroloquinoline quinone and/or Mg2+); Escherichia coli [Iswantini 2000]
- pyrroloquinoline quinone (type I enzyme: pyrroloquinoline quinone can be removed by dialysis against EDTA-containg buffers); Escherichia coli, Klebsiella aerogenes, Pseudomonas sp. [Dokter 1986]
- pyrroloquinoline quinone (type II enzyme: pyrroloquinoline quinone can not be removed by dialysis against EDTA-containg buffers); Acinetobacter calcoaceticus, Gluconobacter oxydans [Dokter 1986]
- pyrroloquinoline quinone prosthetic group; Escherichia coli [Cleton-Jansen 1990]

Metals and ions:
- Ba2+ (mutants D354N, N355D, and D354N/N355D); Escherichia coli [James 2003]
- Ca2+; Acinetobacter calcoaceticus, Escherichia coli [Tanaka 2005, Igarashi 2004b, Hamamatsu 2006, Southall 2006]
- Ca2+ (Ca2+ is needed for the correct folding and for the functionalization of pyrroloquinoline quinone as cofactor); Sorangium cellulosum [Hofer 2011]
- Ca2+ (Ca2+ is required for reactivation after thermal inactivation); Acinetobacter calcoaceticus [Geiger 1989]
- Ca2+ (apo-GDH can be fully reconstituted in the dimeric holoform in the presence of pyrroloquinoline quinone and Ca2+); Acinetobacter calcoaceticus [Durand 2011]
- Ca2+ (catalytic activity of the membrane-bound enzyme with Ca2+ is very similar to that with Mg2+); Escherichia coli [Iswantini 2000]
- Ca2+ (contains six Ca2+ ions per dimer); Acinetobacter calcoaceticus [Duine 2016]
- Ca2+ (contains three Ca2+ ions per subunit); Acinetobacter calcoaceticus [Ikebukuro 2007b]
- Ca2+ (in vivo reconstitution of apoenzyme with the prosthetic group is dependent on the presence of Ca2+ or Mg2+); Azotobacter vinelandii, Acinetobacter lwoffii [Van Schie 1987]
- Ca2+ (mutants D354N, N355D, and D354N/N355D); Escherichia coli [James 2003]
- Ca2+ (pyrroloquinoline quinone is bound at the active site via a Ca2+ bridge, enzyme contains 1.95 mol of Ca2+ per mol of subunit); Acinetobacter calcoaceticus [Geiger 1989]
- Ca2+ (required); Escherichia coli, Acinetobacter calcoaceticus, Erwinia sp. [Sode 2002, Laurinavicius 2003, Igarashi 2004a, Koh 2003, Yoshida 2003, Reddy 2004]
- Ca2+ (required for activity); Acinetobacter calcoaceticus [Lau 2007]
- Ca2+ (required for dimerization of the subunits as well as for functionalization of the bound pyrroloquinoline quinone. Binding of Ca2+ is much stronger in the holoenzyme than in the apoenzyme); Acinetobacter calcoaceticus [Olsthoorn 1996]
- Ca2+ (required for structure stabilization of the holoform); Acinetobacter calcoaceticus [Okuda 2004]
- Ca2+ (required, interacts with PQQ cofactor); Escherichia coli, Acinetobacter calcoaceticus [Yamada 2003]
- Ca2+ (three ions per enzyme subunit); Acinetobacter calcoaceticus [Yu 2012]
- Cd2+ (can replace Ca2+ in reactivation after thermal inactivation); Acinetobacter calcoaceticus [Geiger 1989]
- Mg2+ (20% increase of activity at 1 mM); Arthrobacter globiformis [Xue 2015]
- Mg2+ (Km: 0.022 mM for the wild-type enzyme); Escherichia coli [Yamada 1998]
- Mg2+ (Mg2+ anchors pyrroloquinoline quinone cofactor to the enzyme protein and activates the bound cofactor); Acinetobacter calcoaceticus [Oubrie 1999b]
- Mg2+ (in vivo reconstitution of apoenzyme with the prosthetic group is dependent on the presence of Ca2+ or Mg2+); Azotobacter vinelandii, Acinetobacter lwoffii [Van Schie 1987]
- Mg2+ (required, bound at the active site, cannot be substituted by Ca2+, Sr2+, or Ba2+); Escherichia coli [James 2003]
- Mg2+ (the apoenzyme is converted to the holoenzyme with exogenous pyrroloquinoline quinone and Mg2+. The holoenzyme gradually returns to the apoenzyme in absence of pyrroloquinoline quinone and/or Mg2+. Mg2+ allows the cofactor to take a more appropriate position in the active site); Escherichia coli [Iswantini 2000]
- Mn2+ (can replace Ca2+ in reactivation after thermal inactivation); Acinetobacter calcoaceticus [Geiger 1989]
- Sr2+ (mutants D354N, N355D, and D354N/N355D); Escherichia coli [James 2003]

Activators (+):
- the aptameric enzyme subunit does not activate PQQGDH in the absence of adenosine; Acinetobacter calcoaceticus [Ikebukuro 2007a]
- Mag2 (the PQQGDH aptameric enzyme subunit Mag2 increases activity of the enzyme by 20%); Acinetobacter calcoaceticus [Ikebukuro 2007a]
- n-hexane (92.1% increase of activity at 80% (v/v)); Arthrobacter globiformis [Xue 2015]
- pyrroloquinoline quinone (exogenously added cofector slightly activates the enzyme activity); Pantoea ananatis [Andreeva 2011]

Inhibitors (-):
- poor inhibition of isozyme PQQGDH-B by 5 mM EDTA; Acinetobacter calcoaceticus [Yoshida 2002]
- purified enzyme is inactivated upon removal of detergent by acetone treatment. The detergent-depleted enzyme is partially activated by Triton X-100; Pseudomonas fluorescens [Matsushita 1982b]
- the protein region responsible for complete EDTA tolerance is located between 32% and 59% from the N-terminus, A27 region; Acinetobacter calcoaceticus [Yoshida 1999]
- aptameric enzyme subunit (the aptameric enzyme subunit inhibits PQQGDH in the presence of adenosine); Acinetobacter calcoaceticus [Ikebukuro 2007a]
- Ba2+ (competitive to Mg2+, wild-type enzyme); Escherichia coli [James 2003]
- Ca2+ (competitive to Mg2+, wild-type enzyme); Escherichia coli [James 2003]
- Ca2+ (slight inhibitory effect); Arthrobacter globiformis [Xue 2015]
- Cu2+ (complete inhibition at 10 mM); Arthrobacter globiformis [Xue 2015]
- D-gluconic acid (non-competitive inhibitor to D-glucose and competitive inhibitor to N-methylphenazonium methyl sulfate); Arthrobacter globiformis [Xue 2015]
- D-glucose; Arthrobacter globiformis [Xue 2015]
- D-glucose (substrate inhibition); Acinetobacter calcoaceticus [Durand 2011]
- D-glucose (substrate inhibition at high concentrations); Acinetobacter calcoaceticus [Geiger 1986]
- EDTA (3.3 mM, complete inhibition); Pseudomonas fluorescens [Matsushita 1982a]
- EDTA (complete inhibition at 0.5 mM); Arthrobacter globiformis [Xue 2015]
- ethanol (3.6% residual activity at 80% (v/v)); Arthrobacter globiformis [Xue 2015]
- Fe3+ (complete inhibition at 10 mM); Arthrobacter globiformis [Xue 2015]
- methanol; Arthrobacter globiformis [Xue 2015]
- methylhydrazine; Pyrobaculum aerophilum [Sakuraba 2010]
- methylhydrazine (competitive); Acinetobacter calcoaceticus [Dewanti 1998]
- Mg2+ (competitive to Ca2+, Sr2+, or Ba2+, mutants D354N, N355D, and D354N/N355D); Escherichia coli [James 2003]
- Mn2+ (slight inhibitory effect); Arthrobacter globiformis [Xue 2015]
- Myxothiazol (less than 10% residual activity at 0.1 mM); Gluconacetobacter diazotrophicus [Sara-Paez 2015]
- N-methylphenazonium methyl sulfate; Arthrobacter globiformis [Xue 2015]
- p-benzoquinone (1.7 mM, complete inhibition); Pseudomonas fluorescens [Matsushita 1982a]
- PGa4 (aptamer PGa4 reduces enzymatic activity to 80% at 25 nM); Acinetobacter calcoaceticus [Ikebukuro 2007b]
- pyrroloquinoline quinone (substrate inhibition at high concentrations); Acinetobacter calcoaceticus [Geiger 1986]
- Sr2+ (competitive to Mg2+, wild-type enzyme); Escherichia coli [James 2003]
- Zn2+ (slight inhibitory effect); Arthrobacter globiformis [Xue 2015]

Ki:
- inhibitory effects of the different metal ions on recombinant wild-type and mutant enzymes; Escherichia coli [James 2003]
- 11.4 mM for N-methylphenazonium methyl sulfate (at pH 5.0 and 45°C); Arthrobacter globiformis [Xue 2015]
- 14.8 mM for D-glucose (at pH 5.0 and 45°C); Arthrobacter globiformis [Xue 2015]

IC50:
- 0.0085 mM for Myxothiazol (at pH 7.0 and 25°C); Gluconacetobacter diazotrophicus [Sara-Paez 2015]

KM:
- detailed kinetic analysis of wild-type and mutant enzymes, substrate inhibition and cooperativity effects, overview; Acinetobacter calcoaceticus [Durand 2011]
- electrochemical data and kinetics for quinone derivatives as redocx mediators; Erwinia sp. [Lapenaite 2004]
- kinetic study, enzyme follows Michaelis-Menten kinetics using artificial electron transfer mediator system based on ruthenium(III) compounds for activity assays; Erwinia sp. [Ivanova 2003]
- kinetics; Acinetobacter calcoaceticus [Koh 2003]
- kinetics, cooperativity in the recombinant chimeric mutant enzyme which possesses only 1 active subunit derived from the wild-type enzyme; Acinetobacter calcoaceticus [Igarashi 2004b]
- metal binding kinetics, wild-type and mutant enzymes, Km for the different substrates of mutant enzymes with different metal ions bound, overview; Escherichia coli [James 2003]
- predicted binding energy of wild-type and mutant enzymes; Acinetobacter calcoaceticus [Tanaka 2005]
- 0.000004 mM for 2-deoxy-D-glucose (pH 7.5, 70°C, wild-type enzyme); Thermus thermophilus [Kim 2016]
- 0.00002 mM for D-glucosamine (pH 7.5, 70°C, mutant enzyme Y156A); Thermus thermophilus [Kim 2016]
- 0.00002 mM for D-glucosamine (pH 7.5, 70°C, mutant enzyme Y156K); Thermus thermophilus [Kim 2016]
- 0.00002 mM for D-glucosamine (pH 7.5, 70°C, wild-type enzyme); Thermus thermophilus [Kim 2016]
- 0.00005 mM for pyrroloquinoline quinone (,pH 7.0, 25°C, mutant K493A); Escherichia coli [Elias 2000]
- 0.00007 mM for D-cellobiose (pH 7.5, 70°C, wild-type enzyme); Thermus thermophilus [Kim 2016]
- 0.00007 mM for D-ribose (pH 7.5, 70°C, mutant enzyme Y156A); Thermus thermophilus [Kim 2016]
- 0.00008 mM for 2-deoxy-D-glucose (pH 7.5, 70°C, mutant enzyme Y156A); Thermus thermophilus [Kim 2016]
- 0.00008 mM for D-glucose 6-phosphate (pH 7.5, 70°C, wild-type enzyme); Thermus thermophilus [Kim 2016]
- 0.00009 mM for mannitol (pH 7.5, 70°C, wild-type enzyme); Thermus thermophilus [Kim 2016]
- 0.00009 mM for pyrroloquinoline quinone (25°C, wild-type enzyme); Escherichia coli [Yamada 1998]
- 0.00009 mM for xylitol (pH 7.5, 70°C, wild-type enzyme); Thermus thermophilus [Kim 2016]
- 0.0001 mM for ubiquinone (Km below 0.0002 mM, native enzyme, at pH 7.5 and 28°C); Pseudomonas putida [An 2016]
- 0.00011 mM for D-galactose (pH 7.5, 70°C, wild-type enzyme); Thermus thermophilus [Kim 2016]
- 0.00011 mM for pyrroliquinoline quinone (pH 7.0, 25°C, wild-type enzyme); Escherichia coli [Elias 2001, Elias 2000]
- 0.00012 mM for pyrroloquinoline quinone (25°C, mutant enzyme D730N); Escherichia coli [Yamada 1998]
- 0.00012 mM for pyrroloquinoline quinone (C-terminal periplasmic domain of glucose dehydrogenase); Escherichia coli [Elias 2001]
- 0.00013 mM for D-mannose (pH 7.5, 70°C, wild-type enzyme); Thermus thermophilus [Kim 2016]
- 0.00013 mM for D-ribose (pH 7.5, 70°C, wild-type enzyme); Thermus thermophilus [Kim 2016]
- 0.00013 mM for maltotriose (pH 7.5, 70°C, wild-type enzyme); Thermus thermophilus [Kim 2016]
- 0.00014 mM for 2-deoxy-D-glucose (pH 7.5, 70°C, mutant enzyme Y156K); Thermus thermophilus [Kim 2016]
- 0.00014 mM for D-mannose (pH 7.5, 70°C, mutant enzyme Y156A); Thermus thermophilus [Kim 2016]
- 0.00014 mM for D-xylose (pH 7.5, 70°C, wild-type enzyme); Thermus thermophilus [Kim 2016]
- 0.00014 mM for L-arabinose (pH 7.5, 70°C, mutant enzyme Y156K); Thermus thermophilus [Kim 2016]
- 0.00014 mM for pyrroloquinoline quinone (pH 7.0, 21°C, mutant D466E and D466N); Escherichia coli [Elias 2000]
- 0.00015 mM for methanol (pH 7.5, 70°C, wild-type enzyme); Thermus thermophilus [Kim 2016]
- 0.00016 mM for D-mannose (pH 7.5, 70°C, mutant enzyme Y156K); Thermus thermophilus [Kim 2016]
- 0.00016 mM for L-arabinose (pH 7.5, 70°C, wild-type enzyme); Thermus thermophilus [Kim 2016]
- 0.00016 mM for maltotriose (pH 7.5, 70°C, mutant enzyme Y156K); Thermus thermophilus [Kim 2016]
- 0.00017 mM for L-arabinose (pH 7.5, 70°C, mutant enzyme Y156A); Thermus thermophilus [Kim 2016]
- 0.00017 mM for maltose (pH 7.5, 70°C, wild-type enzyme); Thermus thermophilus [Kim 2016]
- 0.00018 mM for ethanol (pH 7.5, 70°C, wild-type enzyme); Thermus thermophilus [Kim 2016]
- 0.00019 mM for alpha-D-lactose (pH 7.5, 70°C, wild-type enzyme); Thermus thermophilus [Kim 2016]
- 0.0002 mM for D-galactose (pH 7.5, 70°C, mutant enzyme Y156K); Thermus thermophilus [Kim 2016]
- 0.00021 mM for D-glucose (pH 7.5, 70°C, wild-type enzyme); Thermus thermophilus [Kim 2016]
- 0.00022 mM for pyrroloquinoline quinone (pH 7.0, 25°C, mutant W607A); Escherichia coli [Elias 2000]
- 0.00023 mM for D-cellobiose (pH 7.5, 70°C, mutant enzyme Y156K); Thermus thermophilus [Kim 2016]
- 0.00023 mM for D-xylose (pH 7.5, 70°C, mutant enzyme Y156K); Thermus thermophilus [Kim 2016]
- 0.00025 mM for D-glucose (pH 7.5, 70°C, mutant enzyme Y156K); Thermus thermophilus [Kim 2016]
- 0.00026 mM for maltose (pH 7.5, 70°C, mutant enzyme Y156K); Thermus thermophilus [Kim 2016]
- 0.0003 mM for D-cellobiose (pH 7.5, 70°C, mutant enzyme Y156A); Thermus thermophilus [Kim 2016]
- 0.00037 mM for maltose (pH 7.5, 70°C, mutant enzyme Y156A); Thermus thermophilus [Kim 2016]
- 0.00038 mM for D-galactose (pH 7.5, 70°C, mutant enzyme Y156A); Thermus thermophilus [Kim 2016]
- 0.00044 mM for D-ribose (pH 7.5, 70°C, mutant enzyme Y156K); Thermus thermophilus [Kim 2016]
- 0.00046 mM for D-xylose (pH 7.5, 70°C, mutant enzyme Y156A); Thermus thermophilus [Kim 2016]
- 0.00047 mM for D-glucose (pH 7.5, 70°C, mutant enzyme Y156A); Thermus thermophilus [Kim 2016]
- 0.0005 mM for pyrroloquinoline quinone (25°C, mutant enzyme S357L); Escherichia coli [Yamada 1998]
- 0.0006 mM for maltotriose (pH 7.5, 70°C, mutant enzyme Y156A); Thermus thermophilus [Kim 2016]
- 0.00064 mM for alpha-D-lactose (pH 7.5, 70°C, mutant enzyme Y156A); Thermus thermophilus [Kim 2016]
- 0.00064 mM for pyrroloquinoline quinone (25°C, mutant enzyme G689D); Escherichia coli [Yamada 1998]
- 0.00065 mM for alpha-D-lactose (pH 7.5, 70°C, mutant enzyme Y156K); Thermus thermophilus [Kim 2016]
- 0.00088 mM for pyrroloquinoline quinone (pH 7.0, 25°C, mutant H262A); Escherichia coli [Elias 2000]
- 0.00113 mM for ubiquinone (recombinant enzyme, at pH 7.5 and 28°C); Pseudomonas putida [An 2016]
- 0.0034 mM for ubiquinone Q6 (membrane-bound enzyme form); Acinetobacter calcoaceticus [Matsushita 1989c]
- 0.0044 mM for ubiquinone Q9 (membrane-bound enzyme form); Acinetobacter calcoaceticus [Matsushita 1989c]
- 0.006 mM for pyrroloquinoline quinone (pH 7.0, 25°C, mutant W404A); Escherichia coli [Elias 2000]
- 0.0097 mM for ubiquinone Q6 (pH 8.8, 25°C); Pseudomonas fluorescens [Matsushita 1982a]
- 0.012 mM for ubiquinone Q2 (membrane-bound enzyme form); Acinetobacter calcoaceticus [Matsushita 1989c]
- 0.016 mM for pyrroloquinoline quinone (pH 7.0, 25°C, mutant K493R); Escherichia coli [Elias 2000]
- 0.0177 mM for ubiquinone Q2 (soluble enzyme form); Acinetobacter calcoaceticus [Matsushita 1989c]
- 0.019 mM for ubiquinone Q6 (pH 6.5, 25°C); Pseudomonas fluorescens [Matsushita 1982b]
- 0.02 mM for pyrroloquinoline quinone (pH 7.0, 25°C, mutant W404F); Escherichia coli [Elias 2000]
- 0.021 mM for pyrroloquinoline quinone (25°C, mutant enzyme H775R); Escherichia coli [Yamada 1998]
- 0.025 mM for ubiquinone Q2 (wild-type enzyme); Escherichia coli [Elias 2001]
- 0.028 mM for ubiquinone Q4 (pH 6.5, 25°C); Pseudomonas fluorescens [Matsushita 1982b]
- 0.03 mM for ubiquinone Q2 (C-terminal periplasmic domain of glucose dehydrogenase); Escherichia coli [Elias 2001]
- 0.031 mM for ubiquinone Q4 (pH 8.8, 25°C); Pseudomonas fluorescens [Matsushita 1982a]
- 0.04 mM for ubiquinone Q2 (pH 6.5, 25°C); Pseudomonas fluorescens [Matsushita 1982b]
- 0.06 mM for ubiquinone Q1 (pH 8.8, 25°C); Pseudomonas fluorescens [Matsushita 1982a]
- 0.061 mM for ubiquinone Q2 (pH 8.8, 25°C); Pseudomonas fluorescens [Matsushita 1982a]
- 0.064 mM for N-methylphenazonium methyl sulfate (pH 8.5, reaction with D-galactose); Acinetobacter calcoaceticus [Oubrie 1999b]
- 0.074 mM for phenazine methosulfate (membrane-bound enzyme form); Acinetobacter calcoaceticus [Matsushita 1989b, Matsushita 1989c]
- 0.1 mM for D-glucose (at pH 7.0 and 25°C); Gluconacetobacter diazotrophicus [Sara-Paez 2015]
- 0.118 mM for L-arabinose (pH 8.5, reaction with D-glucose); Acinetobacter calcoaceticus [Oubrie 1999b]
- 0.12 mM for pyrroloquinoline quinone; Acinetobacter calcoaceticus [Geiger 1986]

References:
[Duine 1979] Duine, J.A.; Frank, J.; van Zeeland, J.K. Glucose dehydrogenase from Acinetobacter calcoaceticus: a quinoprotein (1979), FEBS Lett., 108, 443-446.
[Duine 1983] Duine, J.A.; Frank, J.; Jongejan, J.A. Detection and determination of pyrroloquinoline quinone, the coenzyme of quinoproteins (1983), Anal. Biochem., 133, 239-243.
[Geiger 1986] Geiger, O.; Goerisch, H. Crystalline quinoprotein glucose dehydrogenase from Acinetobacter calcoaceticus (1986), Biochemistry, 25, 6043-6048.
[Dokter 1986] Dokter, P.; Frank, J.; Duine, J.A. Purification and characterization of quinoprotein glucose dehydrogenase from Acinetobacter calcoaceticus L.M.D. 79.41 (1986), Biochem. J., 239, 163-167.
[Cleton-Jansen 1990] Cleton-Jansen, A.M.; Goosen, N.; Fayet, O.; van de Putte, P. Cloning, mapping, and sequencing of the gene encoding Escherichia coli quinoprotein glucose dehydrogenase (1990), J. Bacteriol., 172, 6308-6315.
[Hommes 1989] Hommes, R.W.J.; Herman, P.T.D.; Postma, P.W.; Tempest, D.W.; Neijssel, O.M. The separate roles of PQQ and apo-enzyme syntheses in the regulation of glucose dehydrogenase activity in Klebsiella pneumoniae NCTC 418 (1989), Arch. Microbiol., 151, 257-260.
[Van Schie 1987] Van Schie, B.J.; de Mooy, O.H.; Linton, J.D.; van Dijken, J.P.; Kuenen, J.G. PQQ-dependent production of gluconic acid by Acinetobacter, Agrobacterium and Rhizobium species (1987), J. Gen. Microbiol., 133, 867-875.
[Matsushita 1989a] Matsushita, K.; Shinagawa, E.; Adachi, O.; Amiyama, M. Reactivity with ubiquinone of quinoprotein D-glucose dehydrogenase from Gluconobacter suboxydans (1989), J. Biochem., 105, 633-637.
[Matsushita 1989b] Matsushita, K.; Shinagawa, E.; Adachi, O.; Ameyama, M. Quinoprotein D-glucose dehydrogenase of the Acinetobacter calcoaceticus respiratory chain: membrane-bound and soluble forms are different molecular species (1989), Biochemistry, 28, 6276-6280.
[Geiger 1989] Geiger, O.; Goerisch, H. Reversible thermal inactivation of the quinoprotein glucose dehydrogenase from Acinetobacter calcoaceticus (1989), Biochem. J., 261, 415-421.
[Matsushita 1989c] Matsushita, K.; Shinagawa, E.; Adachi, O.; Ameyama, M. Quinoprotein D-glucose dehydrogenase in Acinetobacetr calcoaceticus LMD 79.41: purification and characterization of the membrane-bound enzyme distinct from the soluble enzyme (1989), Antonie van Leeuwenhoek, 56, 63-72.
[Matsushita 1986] Matsushita, K.; Shinagawa, E.; Inoue, T.; Adachi, O.; Ameyama, M. Immunological evidence for two types of PQQ-dependent D-glucose dehydrogenase in bacterial membranes and the location of the enzyme in Escherichia coli (1986), FEMS Microbiol. Lett., 37, 141-144.
[Matsushita 1982a] Matsushita, K.; Ameyama, M. D-Glucose dehydrogenase from Pseudomonas fluorescens, membrane-bound (1982), Methods Enzymol., 89, 149-154.
[Matsushita 1982b] Matsushita, K.; Ohno, Y.; Shinagawa, E.; Adachi, O.; Ameyama, M. Membrane-bound, electron transport-linked, D-glucose dehydrogenase of Pseudomonas fluorescens. Interaction of the purified enzyme with ubiquinone or phospholipid (1982), Agric. Biol. Chem., 46, 1007-1011.
[Ameyama 1981] Ameyama, M.; Shinagawa, E.; Matsushita, K.; Adachi, O. L-Glucose dehydrogenase of Gluconobacter suboxydans: solubilization, purification and characterization (1981), Agric. Biol. Chem., 45, 851-861.
[Yoshida 1999] Yoshida, H.; Kojima, K.; Witarto, A.B.; Sode, K. Engineering a chimeric pyrroloquinoline quinone glucose dehydrogenase: improvement of EDTA tolerance, thermal stability and substrate specificity (1999), Protein Eng., 12, 63-70.
[Bernardelli 2001] Bernardelli, C.E.; Luna, M.F.; Galar, M.L.; Boiardi, J.L. Periplasmic PQQ-dependent glucose oxidation in free-living and symbiotic rhizobia (2001), Curr. Microbiol., 42, 310-315.
[Elias 2001] Elias, M.; Tanaka, M.; Sakai, M.; Toyama, H.; Matsushita, K.; Adachi, O.; Yamada, M. C-terminal periplasmic domain of Escherichia coli quinoprotein glucose dehydrogenase transfers electrons to ubiquinone (2001), J. Biol. Chem., 276, 48356-48361.
[Elias 2000] Elias, M.D.; Tanaka, M.; Izu, H.; Matsushita, K.; Adachi, O.; Yamada, M. Functions of amino acid residues in the active site of Escherichia coli pyrroloquinoline quinone-containing quinoprotein glucose dehydrogenase (2000), J. Biol. Chem., 275, 7321-7326.
[Yamada 1998] Yamada, M.; Inbe, H.; Tanaka, M.; Sumi, K.; Matsushita, K.; Adachi, O. Mutant isolation of the Escherichia coli quinoprotein glucose dehydrogenase and analysis of crucial residues Asp-730 and His-775 for its function (1998), J. Biol. Chem., 273, 22021-22027.
[Yamada 1993] Yamada, M.; Sumi, K.; Matsushita, K.; Adachi, O.; Yamada, Y. Topological analysis of quinoprotein glucose dehydrogenase in Escherichia coli and its ubiquinone-binding site (1993), J. Biol. Chem., 268, 12812-12817.
[Sode 1999] Sode, K.; Shirahane, M.; Yoshida, H. Construction and characterization of a linked-dimeric pyrroloquinoline quinone glucose dehydrogenase (1999), Biotechnol. Lett., 21, 707-710.
[Cozier 1999] Cozier, G.E.; Salleh, R.A.; Anthony, C. Characterization of the membrane quinoprotein glucose dehydrogenase from Escherichia coli and characterization of a site-directed mutant in which histidine-262 has been changed to tyrosine (1999), Biochem. J., 340, 639-647.
[Heuberger 2000] Heuberger, E.H.M.L.; Poolman, B. A spectroscopic assay for the analysis of carbohydrate transport reactions (2000), Eur. J. Biochem., 267, 228-234.
[Iswantini 2000] Iswantini, D.; Kano, K.; Ikeda, T. Kinetics and thermodynamics of activation of quinoprotein glucose dehydrogenase apoenzyme in vivo and catalytic activity of the activated enzyme in Escherichia coli cells (2000), Biochem. J., 350, 917-923.
[Olsthoorn 1996] Olsthoorn, A.J.J.; Duine, J.A. Production, characterization, and reconstitution of recombinant quinoprotein glucose dehydrogenase (soluble type; EC 1.1.99.17) apoenzyme of Acinetobacter calcoaceticus (1996), Arch. Biochem. Biophys., 336, 42-48.
[Dewanti 1998] Dewanti, A.R.; Duine, J.A. Reconstitution of membrane.integrated quinoprotein glucose dehydrogenase apoenzyme with PQQ and the holoenzyme‘s mechanism of action (1998), Biochemistry, 37, 6810-6818.
[Oubrie 1999b] Oubrie, A.; Rozeboom, H.J.; Dijkstra, B.W. Active-site structure of the soluble quinoprotein glucose dehydrogenase complexed with methylhydrazine: A covalent cofactor-inhibitor complex (1999), Proc. Natl. Acad. Sci. USA, 96, 11787-11791.
[Sode 2002] Sode, K.; Igarashi, S.; Morimoto, A.; Yoshida, H. Construction of engineered water-soluble PQQ glucose dehydrogenase with improved substrate specificity (2002), Biocatal. Biotransform., 20, 405-412.
[Okuda 2004] Okuda, J.; Sode, K. PQQ glucose dehydrogenase with novel electron transfer ability (2004), Biochem. Biophys. Res. Commun., 314, 793-797.
[Ivanova 2003] Ivanova, E.V.; Ershov, A.Y.; Laurinavicius, V.; Meskus, R.; Ryabov, A.D. Comparative kinetic study of D-glucose oxidation by ruthenium(III) compounds catalyzed by FAD-dependent glucose oxidase and PQQ-dependent glucose dehydrogenase (2003), Biochemistry, 68, 407-415.
[Oubrie 2003] Oubrie, A. Structure and mechanism of soluble glucose dehydrogenase and other PQQ-dependent enzymes (2003), Biochim. Biophys. Acta, 1647, 143-151.
[Yamada 2003] Yamada, M.; Elias, M.D.; Matsushita, K.; Migita, C.T.; Adachi, O. Escherichia coli PQQ-containing quinoprotein glucose dehydrogenase: its structure comparison with other quinoproteins (2003), Biochim. Biophys. Acta, 1647, 185-192.
[James 2003] James, P.L.; Anthony, C. The metal ion in the active site of the membrane glucose dehydrogenase of Escherichia coli (2003), Biochim. Biophys. Acta, 1647, 200-205.
[Lapenaite 2004] Lapenaite, I.; Kurtinaitiene, B.; Anusevicius, Z.; Sarlauskas, J.; Bachmatova, I.; Marcinkeviciene, L.; Laurinavicius, V.; Ramanavicius, A. Some quinone derivatives as redox mediators for PQQ-dependent glucose dehydrogenase (2004), Biologia (Bratisl. ), 1, 20-22.
[Laurinavicius 2003] Laurinavicius, V.; Razumiene, J.; Kurtinaitiene, B.; Gureviciene, V.; Marcinkeviciene, L.; Bachmatova, I. Comparative characterization of soluble and membrane-bound PQQ-glucose dehydrogenases (2003), Biologia (Bratisl. ), 2, 31-34.
[Igarashi 2004a] Igarashi, S.; Hirokawa, T.; Sode, K. Engineering PQQ glucose dehydrogenase with improved substrate specificity. Site-directed mutagenesis studies on the active center of PQQ glucose dehydrogenase (2004), Biomol. Eng., 21, 81-89.
[Koh 2003] Koh, H.; Igarashi, S.; Sode, K. Surface charge engineering of PQQ glucose dehydrogenase for downstream processing (2003), Biotechnol. Lett., 25, 1695-1701.
[Yoshida 2003] Yoshida, H.; Yagi, Y.; Ikebukuro, K.; Sode, K. Improved substrate specificity of water-soluble pyrroloquinoline quinone glucose dehydrogenase by a peptide ligand (2003), Biotechnol. Lett., 25, 301-305.
[Tanaka 2005] Tanaka, S.; Igarashi, S.; Ferri, S.; Sode, K. Increasing stability of water-soluble PQQ glucose dehydrogenase by increasing hydrophobic interaction at dimeric interface (2005), BMC Biochem., 6, 1.
[Yoshida 2002] Yoshida, H.; Araki, N.; Tomisaka, A.; Sode, K. Secretion of water soluble pyrroloquinoline quinone glucose dehydrogenase by recombinant Pichia pastoris (2002), Enzyme Microb. Technol., 30, 312-318.
[Reddy 2004] Reddy, S.Y.; Bruice, T.C. Mechanism of glucose oxidation by quinoprotein soluble glucose dehydrogenase: insights from molecular dynamics studies (2004), J. Am. Chem. Soc., 126, 2431-2438.
[Igarashi 2004b] Igarashi, S.; Sode, K. Construction and characterization of heterodimeric soluble quinoprotein glucose dehydrogenase (2004), J. Biochem. Biophys. Methods, 61, 331-338.
[Sanchez-Weatherby 2006] Sanchez-Weatherby, J.; Southall, S.; Oubrie, A. Crystallization of quinoprotein glucose dehydrogenase variants and homologues by microseeding (2006), Acta Crystallogr. Sect. F, 62, 518-521.
[Hamamatsu 2006] Hamamatsu, N.; Suzumura, A.; Nomiya, Y.; Sato, M.; Aita, T.; Nakajima, M.; Husimi, Y.; Shibanaka, Y. Modified substrate specificity of pyrroloquinoline quinone glucose dehydrogenase by biased mutation assembling with optimized amino acid substitution (2006), Appl. Microbiol. Biotechnol., 73, 607-617.
[Southall 2006] Southall, S.M.; Doel, J.J.; Richardson, D.J.; Oubrie, A. Soluble aldose sugar dehydrogenase from Escherichia coli: a highly exposed active site conferring broad substrate specificity (2006), J. Biol. Chem., 281, 30650-30659.
[Lau 2007] Lau, C.; Borgmann, S.; Maciejewska, M.; Ngounou, B.; Gruendler, P.; Schuhmann, W. Improved specificity of reagentless amperometric PQQ-sGDH glucose biosensors by using indirectly heated electrodes (2007), Biosens. Bioelectron., 22, 3014-3020.
[Ivnitski 2007] Ivnitski, D.; Atanassov, P.; Apblett, C. Direct bioelectrocatalysis of PQQ-dependent glucose dehydrogenase (2007), Electroanalysis, 19, 1562-1568.
[Mustafa 2008a] Mustafa, G.; Ishikawa, Y.; Kobayashi, K.; Migita, C.T.; Elias, M.; Nakamura, S.; Tagawa, S.; Yamada, M. Amino acid residues interacting both with the bound quinone and coenzyme, pyrroloquinoline quinone, in Escherichia coli membrane-bound glucose dehydrogenase (2008), J. Biol. Chem., 283, 22215-22221.
[Ikebukuro 2007a] Ikebukuro, K.; Morita, Y.; Yoshida, W.; Sode, K. Construction of target molecule sensing system using aptameric enzyme subunit based on PQQGDH activity (2007), Nucleic Acids Symp. Ser., 51, 401-402.
[Ikebukuro 2007b] Ikebukuro, K.; Takase, M.; Sode, K. Selection of DNA aptamers that inhibit enzymatic activity of PQQGDH and its application (2007), Nucleic Acids Symp. Ser., 51, 403-404.
[Mustafa 2008b] Mustafa, G.; Ishikawa, Y.; Kobayashi, K.; Migita, C.T.; Tagawa, S.; Yamada, M. Function of a bound ubiquinone in Escherichia coli quinoprotein glucose dehydrogenase (2008), Biofactors, 32, 23-29.
[Laurinavicius 2008] Laurinavicius, V.; Kurtinaitiene, B.; Stankeviciute, R. Behavior of PQQ glucose dehydrogenase on Prussian blue-modified carbon electrode (2008), Electroanalysis, 20, 1391-1395.
[Sakuraba 2010] Sakuraba, H.; Yokono, K.; Yoneda, K.; Watanabe, A.; Asada, Y.; Satomura, T.; Yabutani, T.; Motonaka, J.; Ohshima, T. Catalytic properties and crystal structure of quinoprotein aldose sugar dehydrogenase from hyperthermophilic archaeon Pyrobaculum aerophilum (2010), Arch. Biochem. Biophys., 502, 81-88.
[Sashidhar 2010] Sashidhar, B.; Inampudi, K.K.; Guruprasad, L.; Kondreddy, A.; Gopinath, K.; Podile, A.R. Highly conserved Asp-204 and Gly-776 are important for activity of the quinoprotein glucose dehydrogenase of Escherichia coli and for mineral phosphate solubilization (2010), J. Mol. Microbiol. Biotechnol., 18, 109-119.
[Hofer 2011] Hofer, M.; Boensch, K.; Greiner-Stoeffele, T.; Ballschmiter, M. Characterization and engineering of a novel pyrroloquinoline quinone dependent glucose dehydrogenase from Sorangium cellulosum So ce56 (2011), Mol. Biotechnol., 47, 253-261.
[Fender 2012] Fender, J.E.; Bender, C.M.; Stella, N.A.; Lahr, R.M.; Kalivoda, E.J.; Shanks, R.M. Serratia marcescens quinoprotein glucose dehydrogenase activity mediates medium acidification and inhibition of prodigiosin production by glucose (2012), Appl. Environ. Microbiol., 78, 6225-6235.
[Meyer 2013] Meyer, M.; Schweiger, P.; Deppenmeier, U. Effects of membrane-bound glucose dehydrogenase overproduction on the respiratory chain of Gluconobacter oxydans (2013), Appl. Microbiol. Biotechnol., 97, 3457-3466.
[Yu 2012] Yu, Y.; Wei, P.; Zhu, X.; Huang, L.; Cai, J.; Xu, Z. High-level production of soluble pyrroloquinoline quinone-dependent glucose dehydrogenase in Escherichia coli (2012), Eng. Life Sci., 12, 574-582.
[Andreeva 2011] Andreeva, I.G.; Golubeva, L.I.; Kuvaeva, T.M.; Gak, E.R.; Katashkina, J.I.; Mashko, S.V. Identification of Pantoea ananatis gene encoding membrane pyrroloquinoline quinone (PQQ)-dependent glucose dehydrogenase and pqqABCDEF operon essential for PQQ biosynthesis (2011), FEMS Microbiol. Lett., 318, 55-60.
[Durand 2011] Durand, F.; Limoges, B.; Mano, N.; Mavre, F.; Miranda-Castro, R.; Saveant, J.M. Effect of substrate inhibition and cooperativity on the electrochemical responses of glucose dehydrogenase. Kinetic characterization of wild and mutant types (2011), J. Am. Chem. Soc., 133, 12801-12809.
[Puehringer 2010] Puehringer, S.; RoseFigura, J.; Metlitzky, M.; Toyama, H.; Klinman, J.P.; Schwarzenbacher, R. Structural studies of mutant forms of the PQQ-forming enzyme PqqC in the presence of product and substrate (2010), Proteins, 78, 2554-2562.
[An 2016] An, R.; Moe, L.A. Regulation of pyrroloquinoline quinone-dependent glucose dehydrogenase activity in the model rhizosphere-dwelling bacterium Pseudomonas putida KT2440 (2016), Appl. Environ. Microbiol., 82, 4955-4964.
[Duine 2016] Duine, J.A.; Strampraad, M.J.; Hagen, W.R.; de Vries, S. The cooperativity effect in the reaction of soluble quinoprotein (PQQ-containing) glucose dehydrogenase is not due to subunit interaction but to substrate-assisted catalysis (2016), FEBS J., 283, 3604-3612.
[Xue 2015] Xue, Q.; Wei, Z.; Sun, W.; Cui, F.; Yu, S.; Zhou, Q.; Liu, J. 2-Keto-D-gluconate-yielding membrane-bound D-glucose dehydrogenase from Arthrobacter globiformis C224: purification and characterization (2015), Molecules, 20, 846-862.
[Sara-Paez 2015] Sara-Paez, M.; Contreras-Zentella, M.; Gomez-Manzo, S.; Gonzalez-Valdez, A.A.; Gasca-Licea, R.; Mendoza-Hernandez, G.; Escamilla, J.E.; Reyes-Vivas, H. Purification and characterization of the membrane-bound quinoprotein glucose dehydrogenase of Gluconacetobacter diazotrophicus PAL 5 (2015), Protein J., 34, 48-59.
[Kim 2016] Kim, H.; Wang, J.; Lee, J.; Park, A.; Park, H.; Jeon, S. Biochemical and structural characterization of quinoprotein aldose sugar dehydrogenase from Thermus thermophilus HJ6 Mutational analysis of Tyr156 in the substrate-binding site (2016), Arch. Biochem. Biophys., 608, 20-26 .
[Bharwad 2020] Bharwad, K.; Rajkumar, S. Modulation of PQQ-dependent glucose dehydrogenase (mGDH and sGDH) activity by succinate in phosphate solubilizing plant growth promoting Acinetobacter sp. SK2 (2020), 3 Biotech, 10, 5 .
[Lisdat 2020] Lisdat, F. PQQ-GDH - Structure, function and application in bioelectrochemistry (2020), Bioelectrochemistry, 134, 107496 .